sanglifehrin A
Rattus norvegicus, Comparative Toxicogenomics Database, MeSH C121329

Interactions in context:
- sanglifehrin A inhibits the reaction [Phenylephrine results in increased expression of DNM1L protein] (PMID 20886221)
- sanglifehrin A inhibits the reaction [Phenylephrine results in increased expression of FIS1 protein] (PMID 20886221)
- sanglifehrin A inhibits the reaction [Phenylephrine results in increased expression of NPPA mRNA] (PMID 20886221)

Effects on cell and tissue processes:
- sanglifehrin A inhibits the reaction [Phenylephrine results in increased positive regulation of cell growth], in Heart Ventricles, Myocytes, Cardiac, Cells, Cultured (PMID 20886221)
